ACKR3: pathway-derived functional interactions
Reactome functional interaction network. Organism: Homo sapiens.

ACKR3 is functionally linked, without direction, to [same complex, shared input] CXCL12, GNAI1, GNAI2, GNAI3, GNAT3, GNB1, GNG2.
ACKR3 is inhibited by (-) [inhibition] GPSM1, GPSM3.